1,3-alpha-D-Mannosyl-1,2-alpha-D-mannosyl-1,2-alpha-D-mannosyl-D- mannose (cpd02954) in ModelSEED biochemistry

formula C24H42O21, charge 0, mass 666.0; SMILES OC[C@H]1O[C@H](O[C@@H]2[C@H](O)[C@@H](O[C@@H]3[C@@H](O[C@@H]4C(O)O[C@H](CO)[C@@H](O)[C@@H]4O)O[C@H](CO)[C@@H](O)[C@@H]3O)O[C@H](CO)[C@H]2O)[C@@H](O)[C@@H](O)[C@@H]1O; InChIKey NXPDEZAEUSDDQF-SHOVVSDRSA-N

Synonyms: 1,3-alpha-D-Mannosyl-1,2-alpha-D-mannosyl-1,2-alpha-D-mannosyl-D-mannose; 1,3-alpha-D-mannosyl-1,2-alpha-D-mannosyl-1,2-alpha-D-mannosyl-D-mannose; Manalpha1->3Manalpha1->2Manalpha1->2Man; WURCS=2.0/2,4,3/[a1122h-1x_1-5][a1122h-1a_1-5]/1-2-2-2/a2-b1_b2-c1_c3-d1; alpha-D-Man-(1->3)-alpha-D-Man-(1->2)-alpha-D-Man-(1->2)-D-Man; alpha-D-mannopyranosyl-(1->3)-alpha-D-mannopyranosyl-(1->2)-alpha-D-mannopyranosyl-(1->2)-D-mannopyranose; alpha-D-mannosyl-(1->3)-alpha-D-mannosyl-(1->2)-alpha-D-mannosyl-(1->2)-D-mannose

KEGG C04861; MetaCyc MANNOSYL-ETCETERA-D-MANNOSE; ChEBI 17631

Consumed in:
- UDP-N-acetylglucosamine + 1,3-alpha-D-Mannosyl-1,2-alpha-D-mannosyl-1,2-alpha-D-mannosyl-D- mannose <=> UDP + H+ + 1,3-alpha-D-Mannosyl-(1,2-N-acetyl-alpha-D-glucosaminyl)-1,2-alpha- D-mannosyl-1,2-alpha-D-mannosyl-D-mannose (rxn03166, EC 2.4.1.138)
- UDP-N-acetylglucosamine + 1,3-alpha-D-Mannosyl-1,2-alpha-D-mannosyl-1,2-alpha-D-mannosyl-D- mannose <=> UDP + H+ + 1,3-alpha-D-mannosyl-1,2-(N-acetyl-alpha-D-glucosaminyl-alpha-D-mannosyl)-1,2-alpha-D-mannosyl-D-mannose (rxn17517, EC 2.4.1.138)